Targeting the alternative bile acid synthetic pathway for metabolic diseases
Targeting the alternative bile acid synthetic pathway for metabolic diseases. Wei Jia, et al. Protein Cell. 2021 May;12(5):411-425. PMC8106556, F2

Diagram of a simplified alternative BA synthetic pathway and its effect on cholesterol metabolism and the importance of oxysterols in lipid metabolism. (A) Cholesterol is chaperoned into the mitochondria via STARD1 and CYP27A1 converts it to two important bioactive oxysterols, 25OHC and 26OHC. Treatment with the BAs, TCDCA and TUDCA, have been associated with higher expression levels of CYP27A1. The OHCs are then acted on by CYP7B1 to form dihydroxylated species and ultimately, CDCA as the primary product. It is also possible to form CA via CYP8B1 activity in this pathway. In CLD such as T2DM and NAFLD/early NASH, the expression of CYP7B1 is suppressed. Cold temperatures, BA treatment with TCDCA and TUDCA, theobrownin and anything which increases insulin sensitivity induces higher expression of CYP7B1. Decreased GLP-1 (increased insulin resistance), CA and DCA treatment can increase expression of CYP8B1 which has poor patient outcomes. (B) Oxysterols are the first products formed in the alternative BA synthetic pathway and are important endogenous agonists for LXR. LXR activation leads to upregulation of important enzymes in the glycolysis pathway (GK, PK) and also upregulation of enzymes for de novo lipogenesis (ATP citrate lyase, ACC, FAS, SCD1). When this pathway becomes overactive as in NAFLD, there is increased fat accumulation in the liver leading to NASH. OHC induced activation of LXR can also cause an increase in RCT as the transporters, ABCA1 and ABCA5/8 are downstream targets of LXR. Activation of LXR also upregulates CYP7A1, the regulatory enzyme that governs BA synthesis in the classical pathway. OHCs can also directly activate INSIG which then forms a complex with SCAP to block the transcription action of SRBEBP-1c. OHCs can also directly activate SRBEBP-1c. BA activation of FXR also acts in an antagonistic way towards LXR activation. The endogenously produced OHC-3S and the synthetically produced 22(S) OHC are also both antagonists to LXR activation. When CYP7B1 is repressed as in insulin resistant metabolic diseases such as CLD, then more cholesterol ends up as oxysterols which in overabundance can cause lipotoxicity and inflammation in the liver

Automatic matches of the figure's words to Homo sapiens gene names (unchecked): CYP8B1, CYP7B1, CYP27A1, AKR1D1, SCAP, FAS, ABCA1, ABCG8, ABCG5, CYP7A1, BAS
Automatic matches of the figure's words to Mus musculus gene names (unchecked): Cyp8b1, Cyp7b1, Cyp27a1, Akr1d1, Scap, Scd1, Fas, Acc, Abca1, Abcg8, Abcg5, Cyp7a1, Bas, pk
